Tetrahydrofolate interconversion in Salmonella paratyphi A (strain AKU_12601)

Class: One-carbon metabolism

Member: Bifunctional protein FolD, gene folD (SSPA2029), UniProt B5BCZ5, EC 1.5.1.5, 3.5.4.9
  (6R)-5,10-methylene-5,6,7,8-tetrahydrofolate + NADP(+) = (6R)-5,10-methenyltetrahydrofolate + NADPH [RHEA:22812]
  (6R)-5,10-methenyltetrahydrofolate + H2O = (6R)-10-formyltetrahydrofolate + H(+) [RHEA:23700]
  Evidence for the pathway: by sequence model
Member: Serine hydroxymethyltransferase, gene glyA (SSPA0293), UniProt B5BAV4, EC 2.1.2.1
  (6R)-5,10-methylene-5,6,7,8-tetrahydrofolate + glycine + H2O = (6S)-5,6,7,8-tetrahydrofolate + L-serine [RHEA:15481]
  Cofactors: pyridoxal 5'-phosphate
  Location: Cytoplasm
  Evidence for the pathway: by sequence model
